Organism: Arabidopsis thaliana
Source: PlantGSEA

Genes (19):
AT2G28570, AT4G01870, AT4G19880, ATAF2, ATMDAR2, BPS1, CARA, CYP81D11, DHAR2, GSTU1, GSTU24, ICL, LKP2, NIT2, OPR1, RAP2.4, SNRK2.10, UGT74E2, ZIFL1

Set: EKMAN_SAGE-TAG_TNT_UP
Induced by SAGE tags at least 10-fold by exposure to TNT (Table 1 PubmedID:14551330)
Collection: Literature
